MNXR157878: L Glycinylmethionine Gly Met transport via ABC system periplasm

Reaction: L Glycinylmethionine [side 1] + H(+) [side 1] + ADP [side 1] + phosphate [side 1] = L Glycinylmethionine [side 2] + ATP [side 1] + H2O [side 1]
Mass and charge balanced. Transport between compartments.
Compounds:
- L Glycinylmethionine (MNXM1093070; biggM:glymet)
- H(+) (MNXM1; mnx:PROTON), H, charge 1, SMILES [H+]
- ADP (MNXM40333; chebi:456216), C10H12N5O10P2, charge -3, SMILES NC1=NC=NC2=C1N=CN2[C@@H]1O[C@H](COP(=O)([O-])OP(=O)([O-])[O-])[C@@H](O)[C@H]1O
- phosphate (MNXM9; chebi:43474), HO4P, charge -2, SMILES [H]OP(=O)([O-])[O-]
- ATP (MNXM3; chebi:30616), C10H12N5O13P3, charge -4, SMILES NC1=NC=NC2=C1N=CN2[C@@H]1O[C@H](COP(=O)([O-])OP(=O)([O-])OP(=O)([O-])[O-])[C@@H](O)[C@H]1O
- H2O (WATER; mnx:WATER), H2O, charge 0, SMILES [H]O[H]

The same reaction in each source database:
- BiGG GLYMETabcpp (L Glycinylmethionine Gly Met transport via ABC system periplasm): ADP C10H12N5O10P2 [cytosol] + H+ [cytosol] + Phosphate [cytosol] + L Glycinylmethionine [cytosol] = ATP C10H12N5O13P3 [cytosol] + H2O H2O [cytosol] + L Glycinylmethionine [periplasm]
